Type: peptide

Targets:
FPR2 [FPR2] (antagonist; pIC50 6.6; human; PMID 15210823)
FPR3 [FPR3] (antagonist; pIC50 6.0; human; PMID 16476585)

Ligand: WRWWWW